Organism: Homo sapiens
Location: Lysosome; Cytoplasmic vesicle; secretory vesicle; Cell junction; synapse; Peripheral membrane protein (Probable); synaptosome; synaptic vesicle membrane
General function: Involved in transporter activity
Specific function: Calcium sensor which most probably regulates fusion of vesicles with membranes. Binds calcium and phospholipids. May be involved in calcium dependent neurotransmitter release through the interaction with UNC13A. May be involved in calcium-dependent spontaneous release of neurotransmitter in absence of action potentials in neuronal cells. Regulates Ca(2+)-dependent secretory lysosome exocytosis in mast cells
Domains: C2 (PF00168)

## Associated metabolites
Calcium

## Gene Ontology
Component: synaptic vesicle; clathrin-coated vesicle; coated vesicle; cell part; organelle; cytoplasmic membrane-bounded vesicle; cytoplasmic vesicle; vesicle; membrane
Function: transporter activity
Process: transport; establishment of localization

## References
PMID 15489334, PMID 7826360, PMID 8554557, PMID 9736751, PMID 9804756, PMID 18354201

Protein: Double C2-like domain-containing protein alpha (gene DOC2A, UniProt Q14183, HMDBP07653, locus 16p11.2); also called Doc2, Doc2-alpha